Type: complex
Organism: Homo sapiens

Targets:
1. [this complex] up-regulates the activity of RAB1A as a GTPase-activating protein. PMID 27066478

Regulator: TRAPP III complex, TRAPPC2 variant
Identifier: SIGNOR-C568
Members: TRAPPC11, TRAPPC6A, TRAPPC3, TRAPPC2, TRAPPC5, TRAPPC2L, TRAPPC8, TRAPPC1, TRAPPC12, TRAPPC4